phenanthrene
Xenopus laevis, Comparative Toxicogenomics Database, MeSH C031181

Interactions in context:
- phenanthrene inhibits the reaction [[6-fluorotestosterone co-treated with Norgestrel] binds to and results in increased activity of AR.L protein] (PMID 33049310)
- phenanthrene binds to and results in increased activity of ESR1.L protein (PMID 33049310)
- phenanthrene binds to and results in increased activity of ESR2.L protein (PMID 33049310)
